Changes in gene expression in the shikimate pathway of the glu1-2 mutant
Transcriptional profiling of an Fd-GOGAT1/GLU1 mutant in Arabidopsis thaliana reveals a multiple stress response and extensive reprogramming of the transcriptome. Ralph Kissen, et al. BMC Genomics. 2010;11:190-190. PMC2858750, F13

Changes in gene expression in the shikimate pathway of the glu1-2 mutant. Simplified schematic representation of the shikimate pathway and the genes showing different expression levels in glu1-2 leaves and root. Gene IDs indicated in blue are upregulated whereas those indicated in red are downregulated. Enzymes: (1) 3-deoxy-D-D-arabino-heptulosonate 7-phosphate synthase (DAHPS), (2) 3-dehydroquinate synthase (DQS), (3) 3-dehydroquinate dehydratase/shikimate dehydrogenase (DHQD), (4) shikimate kinase, (5) 5-enolpyruvylshikimate-3-phosphate synthase, (6) chorismate synthase, (7) chorismate mutase, (8) prephenate aminotransferase, (9) arogenate dehydratase. The figure is based on []. The detailed data of the genes depicted in this figure are presented in Additional file .

Possible Homo sapiens genes, matched automatically to the figure's text: TYR, GANAB, TYRP1
